Relations of Homo sapiens PC in KEGG, through Pathway Commons
These relations were computed from reaction records, so a cited paper may support only one of the underlying steps.

PC catalyses a step that follows the step catalysed by DDO; KYAT3; NIT2; NPL.